Reaction: beta-L-rhamnose + a non rhamnosylated rhamnosyl acceptor = beta-L-rhamnoside + H2O
Not balanced or not checked.

The same reaction in each source database:
- MetaCyc: a beta L-rhamnoside + H2O => beta-L-rhamnopyranose + a non rhamnosylated rhamnosyl acceptor

Names: beta-L-rhamnosidase
EC numbers: 3.2.1.43 (beta-L-rhamnosidase)
Source identifiers: MetaCyc 3.2.1.43-RXN
MetaNetX MNXR115376
